Pathway: L-tryptophan degradation via kynurenine pathway
Organism: Bacillus cereus (strain ZK / E33L)

Class: Amino-acid degradation

Sub-pathway: L-kynurenine from L-tryptophan
Step 1 of 2: Tryptophan 2,3-dioxygenase, gene kynA (BCE33L2486), UniProt Q63AJ2, EC 1.13.11.11
  L-tryptophan + O2 = N-formyl-L-kynurenine [RHEA:24536]
  Cofactors: heme
  Evidence for the pathway: by sequence model
Step 2 of 2: Kynurenine formamidase, gene kynB (BCE33L2487), UniProt Q63AJ1, EC 3.5.1.9
  N-formyl-L-kynurenine + H2O = L-kynurenine + formate + H(+) [RHEA:13009]
  Cofactors: Zn(2+)
  Function: Catalyzes the hydrolysis of N-formyl-L-kynurenine to L-kynurenine, the second step in the kynurenine pathway of tryptophan degradation.
  Evidence for the pathway: by sequence model
